EC 3.5.5.6: bromoxynil nitrilase (BRENDA)
Reaction: 3,5-dibromo-4-hydroxybenzonitrile + 2 H2O = 3,5-Dibromo-4-hydroxybenzoate + NH3
Class: Hydrolases > Acting on carbon-nitrogen bonds, other than peptide bonds > In nitriles
Synonyms: bromoxynil-specific nitrilase
KEGG pathways: Microbial metabolism in diverse environments

Protein in Klebsiella pneumoniae subsp. ozaenae: studied in [Stalker 1988, Thuku 2009]
Natural substrates and products in Klebsiella pneumoniae subsp. ozaenae: 3,5-dibromo-4-hydroxybenzonitrile + H2O -> 3,5-dibromo-4-hydroxybenzoic acid + NH3 (involved in bacterial degradation of the herbizide bromoxynil) [Stalker 1988]
Substrates and products in Klebsiella pneumoniae subsp. ozaenae: 3,5-dibromo-4-hydroxybenzonitrile + H2O -> 3,5-dibromo-4-hydroxybenzoic acid + NH3 (bromoxynil) [Stalker 1988]; 3,5-dichloro-4-hydroxybenzonitrile + H2O -> 3,5-dichloro-4-hydroxybenzoic acid + NH3 (chloroxynil) [Stalker 1988]; 3,5-diiodo-4-hydroxybenzonitrile + H2O -> 3,5-diiodo-4-hydroxybenzoic acid + NH3 (ioxynil) [Stalker 1988]; 5-bromo-4-hydroxybenzonitrile + H2O -> 5-bromo-4-hydroxybenzoic acid + NH3 [Stalker 1988]; no detectable activity when benzonitrile is utilized as substrate, nor does 3,5-dibromo-4-hydroxybenzamide act as a substrate for the enzyme [Stalker 1988]; 3,5-dibromo-4-hydroxybenzonitrile + H2O -> 3,5-dibromo-4-hydroxybenzoic acid + NH3 (i.e. bromoxynil, the enzyme is highly specific for this substrate) [Thuku 2009]; 4-hydroxybenzonitrile + H2O -> 4-hydroxybenzoic acid + NH3 (low activity) [Thuku 2009]
Inhibitors (-) in Klebsiella pneumoniae subsp. ozaenae: Ag+ (0.01 mM, 93.8% of maximum activity, 0.1 mM: 2.5% of maximal activity) [Stalker 1988]; Cu2+ (0.01 mM, 75% of maximal activity, 0.1 mM: 31.3% of maximal activity) [Stalker 1988]; iodoacetate (0.01 mM: 5% of maximal activity) [Stalker 1988]; Ca2+, Co2+, Mg2+, Mn2+, Zn2+ at 0.1 mM, as well as EDTA or HCN, or monovalent cations at 500 mM are no inhibitors [Stalker 1988]; p-hydroxymercuribenzoate (0.0005 mM, 2.5% of maximal activity) [Stalker 1988]; Phenylmercuriacetate (0.0005 mM, 4.3% of maximal activity) [Stalker 1988]
KM in Klebsiella pneumoniae subsp. ozaenae: 0.31 mM for 3,5-dibromo-4-hydroxybenzonitrile (pH 9.2, 35°C) [Stalker 1988]; 0.55 mM for 3,5-Diiodo-4-hydroxybenzonitrile (pH 9.2, 35°C) [Stalker 1988]; 0.83 mM for 3,5-Dichloro-4-hydroxybenzonitrile (pH 9.2, 35°C) [Stalker 1988]; 0.91 mM for 5-Bromo-4-hydroxybenzonitrile (pH 9.2, 35°C) [Stalker 1988]
Specific activity in Klebsiella pneumoniae subsp. ozaenae: 25.7 µmol/min/mg (3,5-dibromo-4-hydroxybenzonitrile) [Stalker 1988]
Subunits in Klebsiella pneumoniae subsp. ozaenae: dimer (2 * 37000, SDS-PAGE) [Stalker 1988]; dimer (2 * 38100,homodimer, nucleotide sequence analysis) [Stalker 1988]; homodimer (2 * 37000 or 2 * 38100) [Thuku 2009]
Molecular weight in Klebsiella pneumoniae subsp. ozaenae: 37000 Da (2 * 37000, SDS-PAGE) [Stalker 1988]; 72000 Da (recombinant enzyme, gel filtration) [Stalker 1988]; 37000 Da (2 * 37000 or 2 * 38100) [Thuku 2009]; 38100 Da (2 * 37000 or 2 * 38100) [Thuku 2009]; 74000 Da [Thuku 2009]
pH optimum in Klebsiella pneumoniae subsp. ozaenae: 9.2 [Stalker 1988, Thuku 2009]
pH range in Klebsiella pneumoniae subsp. ozaenae: 5.5-10.5 (15% of optimal activity demonstrated at pH 7.0, with a rapid rise to pH 9.2 and a steep decline approaching pH 10.6) [Stalker 1988]
Temperature optimum in Klebsiella pneumoniae subsp. ozaenae: 35 °C [Stalker 1988, Thuku 2009]
pI in Klebsiella pneumoniae subsp. ozaenae: 5.4 (calculated pI, derived from the amino acid composition, this is in contrast to the final purification step using a chromatofocusing column, the active form of the enzyme binds to the column at pH 4.0 and must be eluted with high salt concentrations, this observation indicates that the actual pI for the bromoxynil-specific nitrilase must be lower than 4.0) [Stalker 1988]
Cloning in Klebsiella pneumoniae subsp. ozaenae: DNA segment cloned and expressed in Escherichia coli MM 294, nucleotide sequence analysis of the bxn gene [Stalker 1988]
Purification in Klebsiella pneumoniae subsp. ozaenae: recombinant enzyme [Stalker 1988]
Application in Klebsiella pneumoniae subsp. ozaenae: agriculture (recent experiments indicate that expression of this bacterial nitrilase in transgenic plants results in high levels of resistance to the herbicide bromoxynil) [Stalker 1988]
Names used in Klebsiella pneumoniae subsp. ozaenae: bromoxynil-specific nitrilase [Thuku 2009]

References:
[Stalker 1988] Stalker, D.M.; Malyj, L.D.; McBride, K.E. Purification and properties of a nitrilase specific for the herbicide bromoxynil and corresponding nucleotide sequence analysis of the bxn gene (1988), J. Biol. Chem., 263, 6310-6314.
[Thuku 2009] Thuku, R.; Brady, D.; Benedik, M.; Sewell, B. Microbial nitrilases: Versatile, spiral forming, industrial enzymes (2009), J. Appl. Microbiol., 106, 703-727.